Manninotriose (cpd03200) in ModelSEED biochemistry

formula C18H32O16, charge 0, mass 504.0; SMILES OC[C@H]1O[C@H](OC[C@H]2O[C@H](OC[C@H]3O[C@@H](O)[C@H](O)[C@@H](O)[C@@H]3O)[C@H](O)[C@@H](O)[C@H]2O)[C@H](O)[C@@H](O)[C@H]1O; InChIKey FBJQEBRMDXPWNX-YOFXRGKYSA-N

Synonyms: 6-O-(alpha-D-galactopyranosyl)-6-O-(alpha-D-galactopyranosyl)-D-glucopyranose; D-Gal alpha 1->6D-Gal alpha 1->6D-Glucose; D-Gal-alpha(1->6)-D-Gal-alpha(1->6)-D-glucose; D-Gal-alpha1->6D-Gal-alpha1->6D-Glucose; alpha-D-Galp-(1->6)-alpha-D-Galp-(1->6)-D-Glc

KEGG C05404, G00501; MetaCyc CPD-8249; BiGG mnt

Formed in:
- H2O + Stachyose => D-Fructose + Manninotriose (rxn02597, EC 3.2.1.26)
- H2O [inside] + ATP [inside] + Manninotriose [outside] => ADP [inside] + Phosphate [inside] + H+ [inside] + Manninotriose [inside] (rxn18564, EC 3.6.3.18)
- Galactinol + Melibiose <=> L-Inositol + Manninotriose (rxn24920, EC 2.4.2.-)
- Manninotriose [outside] <=> Manninotriose [inside] (rxn29427)
- H+ [outside] + Manninotriose [outside] <=> H+ [inside] + Manninotriose [inside] (rxn29596)
- H2O + Stachyose => Manninotriose + beta-D-Fructose (rxn34782)
Consumed in:
- H2O + Manninotriose <=> Galactose + Melibiose (rxn03838, EC 3.2.1.22)
- H2O + Manninotriose <=> alpha-D-Galactose + Melibiose (rxn15541, EC 3.2.1.22)
- H2O + Manninotriose <=> beta D-Galactose + Melibiose (rxn32051, EC 3.2.1.22)